Thiamine metabolism (KEGG pathway)

30 reactions in ModelSEED biochemistry, ordered through shared intermediates.

1. ADP + 4-Amino-2-methyl-5-diphosphomethylpyrimidine => ATP + 4-Amino-5-phosphomethyl-2-methylpyrimidine
  ATP:4-amino-2-methyl-5-phosphomethylpyrimidine phosphotransferase, rxn03108; EC 2.7.4.7
2. 4-Amino-5-phosphomethyl-2-methylpyrimidine => Pyridoxal phosphate + L-Histidine
  unnamed reaction, rxn40428
3. Pyruvate + H+ + Glyceraldehyde3-phosphate <=> CO2 + 1-deoxy-D-xylulose5-phosphate
  1-Deoxy-D-xylulose-5-phosphate pyruvate-lyase (carboxylating), rxn03909; EC 2.2.1.7; dG'0 -8.1 +/- 1.3 kcal/mol (Group contribution)
4. 1-deoxy-D-xylulose5-phosphate + Iminoglycine + C15814 <=> 2 H2O + C15810 + 2-[(2R,5Z)-2-Carboxy-4-methylthiazol-5(2H)-ylidene]ethyl phosphate
  1-deoxy-D-xylulose 5-phosphate:thiol sulfurtransferase, rxn40102
5. ATP + C15810 <=> PPi + C15813
  ATP:[ThiS] adenylyltransferase, rxn07291; EC 2.7.7.73
6. C15812 + C15813 <=> C15814
  R07461, rxn07293
7. L-Cysteine + C15811 <=> L-Alanine + C15812
  L-cysteine:[ThiI] sulfurtransferase, rxn07292; EC 2.8.1.7
8. Glycine => 2 H+ + Iminoglycine
  glycine oxidase, rxn07295; EC 1.4.3.19
9. O2 + Glycine => H2O2 + Iminoglycine
  glycine oxidase, rxn23045; EC 1.4.3.19
10. S-Adenosyl-L-methionine + L-Tyrosine + AH2 <=> L-Methionine + p-Cresol + 5'-Deoxyadenosine + A + Iminoglycine
  L-tyrosine 4-methylphenol-lyase (2-iminoacetate-forming), rxn40101
11. NAD + Glycine + S-donor <=> 3 H2O + Nicotinamide + 2-carboxylate-4-methyl-5-beta-(ethyl adenosine 5-diphosphate) thiazole
  unnamed reaction, rxn40427
12. H2O + 2-carboxylate-4-methyl-5-beta-(ethyl adenosine 5-diphosphate) thiazole => AMP + 2 H+ + 2-(2-Carboxy-4-methylthiazol-5-yl)ethyl phosphate
  unnamed reaction, rxn40448; dG'0 -7.9 +/- 1.8 kcal/mol (dGPredictor)
13. 2 H+ + 4-Amino-2-methyl-5-diphosphomethylpyrimidine + 2-(2-Carboxy-4-methylthiazol-5-yl)ethyl phosphate => CO2 + PPi + Thiamine phosphate
  thiamine-phosphate diphosphorylase, rxn23042; EC 2.5.1.3
14. ATP + H+ + Thiamine phosphate => ADP + TPP
  ATP:thiamin-phosphate phosphotransferase, rxn00438; EC 2.7.4.16; dG'0 -2.1 +/- 1.8 kcal/mol (dGPredictor)
15. H2O + TPP <=> Phosphate + 2 H+ + Thiamine phosphate
  Thiamin diphosphate phosphohydrolase, rxn00436; EC 3.6.1.15; dG'0 -5.0 +/- 1.8 kcal/mol (dGPredictor)
16. ADP + H+ + Thiamine phosphate => ATP + Thiamin
  ATP:thiamine phosphotransferase, rxn01538; EC 2.7.1.89
17. O2 + Thiamin => H2O2 + Thiamine aldehyde
  thiamine:oxygen 5-oxidoreductase, rxn00026; EC 1.1.3.23
18. H2O + O2 + Thiamine aldehyde => H2O2 + H+ + Thiamin acetic acid
  thiamine-aldehyde:oxygen 5-oxidoreductase, rxn00052; EC 1.1.3.23
19. ATP + TPP <=> ADP + Thiamin triphosphate
  ATP:thiamine-diphosphate phosphotransferase, rxn00437; EC 2.7.4.15, 2.7.6.2; dG'0 2.4 +/- 0.4 kcal/mol (eQuilibrator)
20. H2O + Thiamin triphosphate => Phosphate + TPP + H+
  Thiamin-triphosphate phosphohydrolase, rxn00439; EC 3.6.1.28; dG'0 -8.7 +/- 0.4 kcal/mol (eQuilibrator)
21. ATP + Thiamin <=> AMP + TPP
  ATP:thiamine diphosphotransferase, rxn00440; EC 2.7.6.2; dG'0 0.8 +/- 0.7 kcal/mol (eQuilibrator)
22. H2O + Thiamin <=> H+ + Toxopyrimidine + 4-Methyl-5--2-hydroxyethyl-thiazole
  Thiamin hydrolase, rxn01537; EC 3.5.99.2
23. ATP + Toxopyrimidine <=> ADP + H+ + 4-Amino-5-phosphomethyl-2-methylpyrimidine
  ATP:4-amino-5-hydroxymethyl-2-methylpyrimidine 5-phosphotransferase, rxn02484; EC 2.7.1.49; dG'0 -1.3 +/- 0.5 kcal/mol (eQuilibrator)
24. H2O + Thiamine phosphate => Phosphate + Thiamin
  thiamin monophosphate phosphohydrolase, rxn01539; EC 3.1.3.-, 3.1.3.100, 3.1.3.2
25. Thiamin + Pyridine <=> Heteropyrithiamine + 4-Methyl-5--2-hydroxyethyl-thiazole
  Thiamin:beta 2-methyl-4-aminopyrimidine-5-methenyltransferase, rxn02055; EC 2.5.1.2; dG'0 0.0 +/- 0.0 kcal/mol (eQuilibrator)
26. ATP + 4-Methyl-5--2-hydroxyethyl-thiazole <=> ADP + H+ + 4-Methyl-5--2-phosphoethyl-thiazole
  ATP:4-methyl-5-(2-hydroxyethyl)-thiazole 2-phosphotransferase, rxn03075; EC 2.7.1.50; dG'0 -2.8 +/- 0.5 kcal/mol (eQuilibrator)
27. H+ + 4-Methyl-5--2-phosphoethyl-thiazole + 4-Amino-2-methyl-5-diphosphomethylpyrimidine <=> PPi + Thiamine phosphate
  2-methyl-4-amino-5-hydroxymethylpyrimidine-diphosphate:4-methyl-5-(2-phosphoethyl)-thiazole 2-methyl-4-aminopyridine-5-methenyltransferase, rxn02305; EC 2.5.1.3; dG'0 -1.1 +/- 0.0 kcal/mol (openTECR)
28. Toxopyrimidine => AIR
  R03472, rxn02485
29. S-Adenosyl-L-methionine + AIR => Formate + L-Methionine + 2 H+ + CO + 4-Amino-5-phosphomethyl-2-methylpyrimidine + 5'-Deoxyadenosine
  thiC (gene name), rxn20643; EC 4.1.99.17
30. 2-[(2R,5Z)-2-Carboxy-4-methylthiazol-5(2H)-ylidene]ethyl phosphate => 2-(2-Carboxy-4-methylthiazol-5-yl)ethyl phosphate
  2-(2-carboxy-4-methylthiazol-5-yl)ethyl phosphate isomerase, rxn16823; EC 5.3.99.10